Pathway figure: Genomic signaling pathways for PR action
Paper: Role of nuclear progesterone receptor isoforms in uterine pathophysiology. Bansari Patel, et al. Hum Reprod Update. 2015 Mar;21(2):155-173. PMC4366574, F2

Caption: Genomic signaling pathways for PR action. In response to ligand, PRs undergo a conformational change and dimerize. The receptors then translocate to the nucleus where they function as ligand-activated transcription factors. The receptors also activate cytoplasmic signaling cascades such as the ERK/MAPK pathway by interacting directly with extranuclear signaling molecules. BTA, basal transcriptional apparatus; CR, co-regulators.
